B-adrenoceptors (Beta adrenoceptors)
Signalling relations curated in SPIKE. Organism: Homo sapiens.

- Family with members: ADRB2, ADRB1, ADRB3